# Cd1d1
Organism: Mus musculus
Protein name: Antigen-presenting glycoprotein CD1d1

Receptors in cell-cell communication lists:
- Ceacam5 (Cell adhesion molecule CEACAM5): listed by CellChatDB v2; CEACAM signalling; cell-cell contact; PMID 24104458